Casini2022 - genome scale metabolic model (iMTD22IC) of Methanothermobacter thermautotrophicus Delta H (BioModels MODEL2211290001): Isoprenoid Biosynthesis, Lipid Biosynthesis
Organism: Methanothermobacter thermautotrophicus str. Delta H
8 reactions and 6 genes.

1. Mvk: Mevalonate kinase atp, EC 2.7.1.36
   ATP + (R)-mevalonate, mevalonate, mevalonic acid => ADP + Intracellular proton, H+_c + (R)-5-phosphomevalonate, (R)-mevalonate 5-phosphate  (cytosol)
   Genes: ISG35_00235
   KEGG R02245

2. PMD: phosphomevalonate decarboxylase or Diphosphomevalonate decarboxylase
   (R)-5-phosphomevalonate, (R)-mevalonate 5-phosphate + Intracellular proton, H+_c => isopentenyl phosphate + H2O + CO2  (cytosol)
   Genes: ISG35_00230

3. IPK: Isopentenyl phosphate kinase, EC 2.7.4.26
   isopentenyl phosphate + ATP + Intracellular proton, H+_c => Isopentenyl diphosphate + ADP  (cytosol)
   Genes: ISG35_00240
   KEGG R10093

4. IDI2: Isopentenyl-diphosphate D-isomerase, EC 5.3.3.2
   Isopentenyl diphosphate <=> Dimethylallyl diphosphate, prenyl-diphosphate, dimethylallyl pyrophosphate  (cytosol)
   Genes: ISG35_00245
   KEGG R01123

5. IdsA: Dimethylallyltranstransferase, EC 2.5.1.1
   Dimethylallyl diphosphate, prenyl-diphosphate, dimethylallyl pyrophosphate + Isopentenyl diphosphate => Geranyl diphosphate + Diphosphate + Intracellular proton, H+_c  (cytosol)
   Genes: ISG35_00255
   KEGG R01658

6. IdsA: Geranyltranstransferase, EC 2.5.1.10
   Geranyl diphosphate + Isopentenyl diphosphate => Farnesyl diphosphate, farnesyl pyrophosphate, (2E,6E)-farnesyl diphosphate + Diphosphate + Intracellular proton, H+_c  (cytosol)
   Genes: ISG35_00255
   KEGG R02003

7. IdsA: Farnesyltranstransferase, EC 2.5.1.29
   Farnesyl diphosphate, farnesyl pyrophosphate, (2E,6E)-farnesyl diphosphate + Isopentenyl diphosphate => Diphosphate + geranylgeranyl diphosphate + Intracellular proton, H+_c  (cytosol)
   Genes: ISG35_00255
   KEGG R02061

8. Upps: Tritrans,polycis-undecaprenyl-diphosphate synthase, EC 2.5.1.89
   geranylgeranyl diphosphate + 7 Isopentenyl diphosphate => 7 Diphosphate + tri-trans,hepta-cis-undecaprenyl diphosphate, tri-trans-poly-cis-undecaprenyl diphosphate + 7 Intracellular proton, H+_c  (cytosol)
   Genes: ISG35_01050
   KEGG R09730

Genes: ISG35_00235, ISG35_00230, ISG35_00240, ISG35_00245, ISG35_00255, ISG35_01050